3,7-dimethylxanthine:oxygen oxidoreductase
KEGG reaction R07978

Equation
Theobromine + H2O + Oxygen <=> 3,7-Dimethyluric acid + Hydrogen peroxide

Compounds
  H2O (C00001, H2O)
  Oxygen (C00007, O2)
  Hydrogen peroxide (C00027, H2O2)
  Theobromine (C07480, C7H8N4O2)
  3,7-Dimethyluric acid (C16360, C7H8N4O3)

Substrate-product pairs
  Theobromine / 3,7-Dimethyluric acid (RC02017)
  Oxygen / Hydrogen peroxide (RC02755)

Pathways
  Caffeine metabolism (map00232)

Enzymes
  xanthine oxidase (EC 1.17.3.2)

Orthologs
  xanthine dehydrogenase/oxidase (XDH, K00106): human XDH; Arabidopsis XDH1, XDH2
